MNXR163614: acyl-CoA:phosphatidyl-myo-inositol-monomannoside acyltransferase

Reaction: Triacylated phosphatidyl-myo-inositol monomannoside + CoA = Phosphatidyl-myo-inositol monomannoside + Acyl-CoA
Not balanced or not checked.
Compounds:
- Triacylated phosphatidyl-myo-inositol monomannoside (MNXM1096711; keggG:G13107)
- CoA (MNXM727276; chebi:57287), C21H32N7O16P3S, charge -4, SMILES CC(C)(COP(=O)([O-])OP(=O)([O-])OC[C@H]1O[C@@H](N2C=NC3=C2N=CN=C3N)[C@H](O)[C@@H]1OP(=O)([O-])[O-])[C@@H](O)C(=O)NCCC(=O)NCCS
- Phosphatidyl-myo-inositol monomannoside (MNXM520354; keggG:G11291)
- Acyl-CoA (MNXM729259; keggC:C00040), C22H35N7O17P3S*, charge 0, SMILES [*]C(=O)SCCNC(=O)CCNC(=O)[C@H](O)C(C)(C)COP(=O)(O)OP(=O)(O)OC[C@H]1O[C@@H](N2C=NC3=C2N=CN=C3N)[C@H](O)[C@@H]1OP(=O)(O)O
EC numbers: 2.3.1.265 (phosphatidylinositol dimannoside acyltransferase)

The same reaction in each source database:
- KEGG R12039 (acyl-CoA:phosphatidyl-myo-inositol-monomannoside acyltransferase): Acyl-CoA + Phosphatidyl-myo-inositol monomannoside <=> CoA + Triacylated phosphatidyl-myo-inositol monomannoside
